SynGO synapse annotation of Gnb5
GO-CAM causal activity model. Organism: Mus musculus.
Rationale: Figure 5: Electron micrographs of the stratum radiatum of the hippocampal CA1 region showing immunoparticles for Gβ5 (GNB5), as detected using a pre-embedding immunogold method. Synaptic localization was mostly to postsynapses with sparse labeling (5% of total particles) at presynaptic sites. Futher, extensive dendritic labeling was observed.. Experimental description: M&M: "Six young adult (P30) OF-1 mice obtained from the Animal House Facility at the School of Medicine of the University of Castilla-La Mancha were used in immunohistochemical experiments at the light and electron microscopic level." "Affinity-purified rabbit anti-Rgs7 and rabbit anti-Gβ5 were generated and characterized previously (Cao et al., 2008; Xie et al., 2012)." PMID:21766168

Annotated activities:
1. activity of Gnb5 [PMID 23804514]
   occurs in: postsynaptic membrane (part of hippocampal formation) [PMID 23804514]

Gene products: Gnb5